maleimide hydrolase
Rhea reaction RHEA:24476

Enzyme classification: EC 3.5.2.16, maleimide hydrolase
Equation: maleimide + H2O = maleamate + H(+)
Left side:
- maleimide: CHEBI:16072; formula C4H3NO2, charge 0; SMILES O=C1C=CC(=O)N1
- H2O [water]: CHEBI:15377; formula H2O, charge 0; SMILES O
Right side:
- maleamate: CHEBI:16146; formula C4H4NO3, charge -1; SMILES NC(=O)/C=C\C(=O)[O-]
- H(+) [hydron]: CHEBI:15378; formula H, charge 1; SMILES [H+]
Reaction SMILES (left to right): O=C1C=CC(=O)N1.[H]O[H]>>NC(=O)/C=C\C(=O)[O-].[H+]
Status: approved, chemically balanced.
Gene Ontology function: GO:0050539 maleimide hydrolase activity
Cross-references: MetaCyc 3.5.2.16-RXN; KEGG R05781

Literature: PMID:9030755
